Pathway: D-alanine biosynthesis
Organism: Streptococcus pneumoniae (strain JJA)

Class: Amino-acid biosynthesis

Sub-pathway: D-alanine from L-alanine
Step 1 of 1: Alanine racemase, gene alr (SPJ_1591), UniProt C1CFR7, EC 5.1.1.1
  L-alanine = D-alanine [RHEA:20249]
  Cofactors: pyridoxal 5'-phosphate
  Evidence for the pathway: by sequence model
